gassericin E biosynthetic gene cluster from Lactobacillus gasseri (MIBiG BGC0001388)

Organism: Lactobacillus gasseri (NCBI taxon 1596)
Biosynthetic class: ribosomal, RiPP
Locus: KR080485.1
Annotation: completeness unknown, quality questionable.

Compounds
- gassericin E

Genes, in cluster order
- gaeP (ALX37941.1): GaeP
- gaeK (ALX37943.1): GaeK. EC 2.7.13.3
- gaeR (ALX37942.1): GaeR. EC 3.1.1.61
- gaeT (ALX37944.1): GaeT. predicted role: biosynthetic; domains Peptidase_C39, TIGR01193
- gaeC (ALX37945.1): GaeC
- gaeZ (ALX37946.1): GaeZ
- gaeA (ALX37947.1): GasE. predicted role: biosynthetic; domains Bacteriocin_IIc
- gaeX (ALX37948.1): putative GaeX. predicted role: biosynthetic; domains Bacteriocin_IIc
- gaeI (ALX37949.1): GaeI

References: PMID 26969428